Phosphatidylcholines
Oryctolagus cuniculus, Comparative Toxicogenomics Database, MeSH D010713

Interactions in context:
- PNPLA8 protein results in increased hydrolysis of Phosphatidylcholines (PMID 15153555)
- tert-Butylhydroperoxide inhibits the reaction [PNPLA8 protein results in increased hydrolysis of Phosphatidylcholines] (PMID 15153555)
